3-deoxy-D-glycero-D-galacto-non-2-ulopyranosonate-9-phosphate 9-phosphohydrolase
KEGG reaction R11440

Equation:
3-Deoxy-D-glycero-D-galacto-non-2-ulopyranosonate 9-phosphate + H2O <=> 3-Deoxy-D-glycero-D-galacto-non-2-ulopyranosonate + Orthophosphate

Compounds:
H2O (C00001, H2O)
Orthophosphate (C00009, H3PO4)
3-Deoxy-D-glycero-D-galacto-non-2-ulopyranosonate (C20934, C9H16O9)
3-Deoxy-D-glycero-D-galacto-non-2-ulopyranosonate 9-phosphate (C21383, C9H17O12P)

Substrate-product pairs:
3-Deoxy-D-glycero-D-galacto-non-2-ulopyranosonate / 3-Deoxy-D-glycero-D-galacto-non-2-ulopyranosonate 9-phosphate (RC00017)

Pathways:
Biosynthesis of various nucleotide sugars (map00541)
Metabolic pathways (map01100)
Biosynthesis of nucleotide sugars (map01250)

Modules:
CMP-KDN biosynthesis, Man-6P => CMP-KDN (M00954)

Enzymes:
3-deoxy-D-glycero-D-galacto-nonulopyranosonate 9-phosphatase (EC 3.1.3.103)

Orthologs:
3-deoxy-D-glycero-D-galacto-nononate 9-phosphatase (K21055)

Cross-references:
RHEA: 49219
